Signed pathway graph from Reactome. Organism: Homo sapiens.

- ATP activates or gives rise to (+) UniProt:O14757 CHEK1; Activated claspin bound to DNA replication fork; CDC25C; CDC25A; ADP
- CDC25A activates or gives rise to (+) CDC25A; ADP
- UniProt:O14757 CHEK1 activates or gives rise to (+) CDC25C; UniProt:O14757 CHEK1; ADP
- CDC25C activates or gives rise to (+) ADP; CDC25C
- ATR-ATRIP activates or gives rise to (+) ADP
- RPA heterotrimer activates or gives rise to (+) RPA-ssDNA complex
- ATR-ATRIP-RPA-ssDNA signaling complex is a complex of RPA-ssDNA complex, ATR-ATRIP
- Rad17-RFC complex bound to DNA is a complex of Rad17-RFC complex, RPA-ssDNA complex
- Rad9-Hus1-Rad1 bound to DNA is a complex of Rad17-RFC complex bound to DNA, 9-1-1 complex
- claspin bound to DNA replication fork is a complex of UniProt:Q9HAW4 CLSPN, Cdc45:CDK:DDK:Mcm10:pre-replicative complex
- claspin bound to DNA replication fork activates or gives rise to (+) Activated claspin bound to DNA replication fork; ADP

Genes (4): CDC25A, CDC25C, CHEK1, CLSPN

Pathway: Activation of ATR in response to replication stress